Regulon: NrdR regulon
Organism: Nakamurella multipartita DSM 44233
Source: RegPrecise 3
Regulator type: Transcription factor
Regulation mode: repressor
Size: 2 genes in 1 operons
Method: comparative genomics reconstruction; positions are relative to the first gene's start codon
Biological process: Deoxyribonucleotide biosynthesis
Effector: Deoxyribonucleotides
Regulator family: NrdR
Regulator locus tag: Namu_3977
Regulog: NrdR - Frankineae/Propionibacterineae/Pseudonocardiaceae

Regulated operons:
Operon nrdR-nrdJ
  Site: CCCCTACATCTAGTAC at -223 (score 4.9)
  nrdR (Namu_3977): Ribonucleotide reductase transcriptional regulator NrdR
  nrdJ (Namu_3976): Ribonucleotide reductase of class II (coenzyme B12-dependent) (EC 1.17.4.1) @ intein-containing
